Complex: AR-RNF4 complex
Species: Homo sapiens
Database: CORUM
Description: The E3 ubiquitin ligase small nuclear RING finger protein (RNF4/SNURF) is an androgen receptor (AR) coregulator based on its ability to interact with the AR nuclear localization sequence in a hormone-dependent manner. SNURF does not influence the binding of the AR to cognate DNA sequences, but it appears to enhance transactivation by the AR by facilitating its import into the cell nucleus (PMID: 17940184).
Synonyms: AR-SNURF complex
Functions: nucleus; positive regulation of DNA-templated transcription; response to steroid hormone; cellular response to steroid hormone stimulus
Drugs: Using luciferase reporter gene experiments, it was shown that testosterone increases the transcription activity of the AR-RNF4 complex (PMID: 10617653).
Cell line: in vitro
Purification: gst pull down
Reference: PMID 10617653

Subunits (2):
- RNF4 (ring finger protein 4): E3 ubiquitin-protein ligase RNF4
- AR (androgen receptor): Androgen receptor
